Organism: Nocardiaceae
Source: RegPrecise 3
Regulator type: Transcription factor
Genomes: Rhodococcus sp. RHA1 (17 genes); Rhodococcus erythropolis PR4 (10 genes); Rhodococcus opacus B4 (17 genes)
Most common sites: CGAATGTCTTAACATATA, CTAATGTCCAGACAAACT, CTCCTGTCAAGACTTTGT, ACTTTGTCCTGACATTAT, ATAATGTCAGGACAAAGT, ACAAAGTCTTGACAGGAG

Regulated gene orthologs, most conserved first:
- iolG3 (Myo-inositol 2-dehydrogenase (EC 1.1.1.18)): 3 of 3 genomes (RHA1_ro03822, RER_20230, ROP_36840)
- iolTA (Inositol ABC transport system sugar-binding protein): 3 of 3 genomes (RHA1_ro01347, RER_20340, ROP_10630)
- iolR (Inositol utilization transcriptional regulator, GntR family): 3 of 3 genomes (RHA1_ro01349, RER_20220, ROP_10650)
- iolP (major facilitator family sugar permease): 3 of 3 genomes (RHA1_ro01348, RER_20240, ROP_10640)
- iolC (5-keto-2-deoxygluconokinase (EC 2.7.1.92)): 3 of 3 genomes (RHA1_ro01350, RER_20210, ROP_10660)
- iolJ (5-keto-2-deoxy-D-gluconate-6 phosphate aldolase (EC 4.1.2.29)): 3 of 3 genomes (RHA1_ro01351, RER_20200, ROP_10670)
- iolB (5-deoxy-glucuronate isomerase (EC 5.3.1.-)): 3 of 3 genomes (RHA1_ro01352, RER_20190, ROP_10680)
- iolD (Epi-inositol hydrolase (EC 3.7.1.-)): 3 of 3 genomes (RHA1_ro01353, RER_20180, ROP_10690)
- iolT (Myo-inositol transporter, MFS family): 2 of 3 genomes (RHA1_ro03889, ROP_37590)
- usp (universal stress protein): 2 of 3 genomes (RHA1_ro03888, ROP_37580)
- oxiA (putative myo-inositol 2-dehydrogenase): 2 of 3 genomes (RHA1_ro00218, ROP_03440)
- iolE (Inosose dehydratase (EC 4.2.1.44)): 2 of 3 genomes (RHA1_ro01354, ROP_10700)
- iolG (Myo-inositol 2-dehydrogenase (EC 1.1.1.18)): 2 of 3 genomes (RHA1_ro01355, ROP_10710)
- iolH (putative sugar-phosphate epimerase/isomerase IolH): 2 of 3 genomes (RHA1_ro01356, ROP_10720)
- iolA (Methylmalonate-semialdehyde dehydrogenase (EC 1.2.1.27)): 2 of 3 genomes (RHA1_ro01357, ROP_10730)
- iolTB (Inositol ABC transport system permease protein): 2 of 3 genomes (RER_20350, ROP_10620)
- iolTC (Inositol ABC transport system ATP-binding protein): 2 of 3 genomes (RER_20360, ROP_10610)
- iolG4 (possible inositol 2-dehydrogenase): 1 of 3 genomes (RHA1_ro03887)
- iolG2 (Myo-inositol 2-dehydrogenase (EC 1.1.1.18)): 1 of 3 genomes (RHA1_ro03886)

Regulog: IolR - Nocardiaceae
Biological process: Inositol utilization
Regulator family: GntR/Others
